MNXR112779: R09349

Reaction: Landomycin D (MNXM106038) = Landomycin E (MNXM12082)
Not balanced or not checked.
Compounds:
- Landomycin D (MNXM106038; chebi:70060), C31H34O12, charge 0, SMILES CC1=CC(O)=C2C(=C1)C[C@@H](O)C1=C2C(=O)C2=C(C1=O)C(O[C@H]1C[C@@H](O)[C@H](O[C@H]3C[C@@H](O)[C@H](O)[C@@H](C)O3)[C@@H](C)O1)=CC=C2O
- Landomycin E (MNXM12082; chebi:81891), C37H44O14, charge 0, SMILES CC1=CC2=C(C(O)=C1)C1=C(C(=O)C3=C(O[C@H]4C[C@@H](O)[C@H](O[C@H]5C[C@@H](O[C@H]6CC[C@H](O)[C@H](C)O6)[C@H](O)[C@@H](C)O5)[C@@H](C)O4)C=CC(O)=C3C1=O)[C@H](O)C2

The same reaction in each source database:
- KEGG R09349: Landomycin D <=> Landomycin E
- ModelSEED rxn16190 (R09349): Landomycin D = Landomycin E
